Col15a1 (MGI:MGI:88449)
GO-CAM causal activity model. Organism: Mus musculus.

Other statements:
- Col15a1 (located in basement membrane (part of embryo)) [direct assay: PMID 18757743]